Automatic matches of the figure's words to Homo sapiens gene names (unchecked): CISH

Caption: Pathways inferred by applying algorithm InferPathway onto the E.coli metabolic network. Nodes are labeled by the metabolite name used in KEGG. Edges are labeled by the SCLself of the link, along with the reaction ID used in KEGG of one of the reactions that make available the transition shown in parentheses. The solid connections correspond to the top 9 results returned from our method. (i) Lysine Biosynthesis. (ii) Pentose Phosphate Pathway. (iii) Glycolysis. Dim solid connections are the annotated pathway and the second result returned by our method. The top result uses the shortcut that is shown in dark color. (iv) Methionine Biosynthesis. Dark solid connections are the top result returned by our method. The annotated pathway differs from the first result by the dashed connections. The second result differs from the first result by the dark solid connections. (v) TCA (tricarboxylic acid) cycle. The annotated TCA cycle is shown in dim color (the dashed links are missing from the result).
Paper: The strength of chemical linkage as a criterion for pruning metabolic graphs. Wanding Zhou, et al. Bioinformatics. 2011 Jul 15;27(14):1957-1963. PMC3129522, F3
Pathway figure: Pathways inferred by applying algorithm InferPathway onto the E.coli metabolic network
